Reaction class: C1x-C2x:*-*:C1y+C5x-C2y+C5x; C1y-C2y:*-*:C1x+C1x+C1z-C1x+C2x+C1z
KEGG reaction class RC00145 (atom-type changes at the reaction centre, the different atoms and the matched atoms)

## Substrate-product pairs
- Androstenedione / 5alpha-Androstane-3,17-dione
- Androstenedione / 5beta-Androstane-3,17-dione
- Progesterone / 5alpha-Pregnane-3,20-dione
- Progesterone / 5beta-Pregnane-3,20-dione
- Testosterone / Dihydrotestosterone
- Testosterone / 5beta-Dihydrotestosterone
- Cholest-4-en-3-one / 5beta-Cholestan-3-one
- Cholest-4-en-3-one / 5alpha-Cholestan-3-one
- 3-Oxo-Delta4-steroid / 3-Oxo-5beta-steroid
- 3-Oxo-Delta4-steroid / 3-Oxo-5alpha-steroid
- Cortisol / Dihydrocortisol
- Cortisone / 4,5alpha-Dihydrocortisone
- Cortisone / 17alpha,21-Dihydroxy-5beta-pregnane-3,11,20-trione
- 17alpha-Hydroxyprogesterone / 5alpha-Pregnan-17alpha-ol-3,20-dione
- Aldosterone / 11beta,21-Dihydroxy-3,20-oxo-5beta-pregnan-18-al
- Corticosterone / 11beta,21-Dihydroxy-5beta-pregnane-3,20-dione
- 11-Deoxycorticosterone / 5alpha-Dihydrodeoxycorticosterone
- 7alpha-Hydroxy-5beta-cholestan-3-one / 7alpha-Hydroxycholest-4-en-3-one
- 7alpha,12alpha-Dihydroxy-5beta-cholestan-3-one / 4-Cholesten-7alpha,12alpha-diol-3-one
- 7alpha,12alpha-Dihydroxy-5alpha-cholestan-3-one / 4-Cholesten-7alpha,12alpha-diol-3-one
- 21-Hydroxy-5beta-pregnane-3,11,20-trione / 11-Dehydrocorticosterone
- Campest-4-en-3-one / 5alpha-Campestan-3-one
- (22S)-22-Hydroxycampest-4-en-3-one / 22alpha-Hydroxy-5alpha-campestan-3-one
- 3-Dehydro-6-deoxoteasterone / (22R,23R)-22,23-Dihydroxy-campest-4-en-3-one
- 7alpha,12alpha-Dihydroxy-3-oxochol-4-en-24-oyl-CoA / 7alpha,12alpha-Dihydroxy-3-oxochol-24-oyl-CoA
- 7alpha-Hydroxy-3-oxochol-4-en-24-oyl-CoA / 7alpha-Hydroxy-3-oxochol-24-oyl-CoA
- 3-Oxocholan-24-oyl-CoA / 3-Oxochol-4-en-24-oyl-CoA
- 12alpha-Hydroxy-3-oxocholan-24-oyl-CoA / 12alpha-Hydroxy-3-oxochol-4-en-24-oyl-CoA
- 7beta-Hydroxy-3-oxochol-24-oyl-CoA / 7beta-Hydroxy-3-oxochol-4-en-24-oyl-CoA

## Reactions
- 5alpha-Androstane-3,17-dione + Acceptor <=> Androstenedione + Reduced acceptor (R01834)
- 5beta-Androstane-3,17-dione + NADP+ <=> H+ + NADPH + Androstenedione (R01835)
- 5alpha-Pregnane-3,20-dione + NADP+ <=> Progesterone + NADPH + H+ (R02208)
- 5beta-Pregnane-3,20-dione + Acceptor <=> Progesterone + Reduced acceptor (R02215)
- Progesterone + NADPH + H+ <=> 5beta-Pregnane-3,20-dione + NADP+ (R02219)
- Dihydrotestosterone + NADP+ <=> Testosterone + NADPH + H+ (R02497)
- 5beta-Dihydrotestosterone + NADP+ <=> Testosterone + NADPH + H+ (R02498)
- 5beta-Cholestan-3-one + NADP+ <=> Cholest-4-en-3-one + NADPH + H+ (R02609)
- 5alpha-Cholestan-3-one + NADP+ <=> Cholest-4-en-3-one + NADPH + H+ (R02610)
- 3-Oxo-5beta-steroid + Acceptor <=> 3-Oxo-Delta4-steroid + Reduced acceptor (R02642)
- 3-Oxo-5alpha-steroid + Acceptor <=> 3-Oxo-Delta4-steroid + Reduced acceptor (R02643)
- Dihydrocortisol + NADP+ <=> Cortisol + NADPH + H+ (R02841)
- 4,5alpha-Dihydrocortisone + NADP+ <=> Cortisone + NADPH + H+ (R02892)
- 17alpha,21-Dihydroxy-5beta-pregnane-3,11,20-trione + NADP+ <=> Cortisone + NADPH + H+ (R02893)
- 11beta,21-Dihydroxy-3,20-oxo-5beta-pregnan-18-al + NADP+ <=> Aldosterone + NADPH + H+ (R03713)
- 11beta,21-Dihydroxy-5beta-pregnane-3,20-dione + NADP+ <=> Corticosterone + NADPH + H+ (R03850)
- 7alpha-Hydroxy-5beta-cholestan-3-one + NADP+ <=> 7alpha-Hydroxycholest-4-en-3-one + NADPH + H+ (R04817)
- 7alpha,12alpha-Dihydroxy-5beta-cholestan-3-one + NADP+ <=> 4-Cholesten-7alpha,12alpha-diol-3-one + NADPH + H+ (R04823)
- 4-Cholesten-7alpha,12alpha-diol-3-one + Reduced acceptor <=> 7alpha,12alpha-Dihydroxy-5alpha-cholestan-3-one + Acceptor (R04827)
- Campest-4-en-3-one + NADPH + H+ <=> 5alpha-Campestan-3-one + NADP+ (R07429)
- (22S)-22-Hydroxycampest-4-en-3-one + NADPH + H+ <=> 22alpha-Hydroxy-5alpha-campestan-3-one + NADP+ (R07447)
- (22R,23R)-22,23-Dihydroxy-campest-4-en-3-one <=> 3-Dehydro-6-deoxoteasterone (R07790)
- 11-Deoxycorticosterone + NADPH + H+ <=> 5alpha-Dihydrodeoxycorticosterone + NADP+ (R08954)
- 11-Dehydrocorticosterone <=> 21-Hydroxy-5beta-pregnane-3,11,20-trione (R08994)
- 5alpha-Androstane-3,17-dione + NADP+ <=> Androstenedione + NADPH + H+ (R10242)
- 3-Oxocholan-24-oyl-CoA + NAD+ <=> 3-Oxochol-4-en-24-oyl-CoA + NADH + H+ (R12105)
- 12alpha-Hydroxy-3-oxocholan-24-oyl-CoA + NAD+ <=> 12alpha-Hydroxy-3-oxochol-4-en-24-oyl-CoA + NADH + H+ (R12107)
- 7alpha,12alpha-Dihydroxy-3-oxochol-24-oyl-CoA + NAD+ <=> 7alpha,12alpha-Dihydroxy-3-oxochol-4-en-24-oyl-CoA + NADH + H+ (R12109)
- 7alpha-Hydroxy-3-oxochol-24-oyl-CoA + NAD+ <=> 7alpha-Hydroxy-3-oxochol-4-en-24-oyl-CoA + NADH + H+ (R12110)
- 7beta-Hydroxy-3-oxochol-24-oyl-CoA + NAD+ <=> 7beta-Hydroxy-3-oxochol-4-en-24-oyl-CoA + NADH + H+ (R12111)
- 3-Oxo-5beta-steroid + NADP+ <=> 3-Oxo-Delta4-steroid + NADPH + H+ (R13168)
- 3-Oxo-5alpha-steroid + NADP+ <=> 3-Oxo-Delta4-steroid + NADPH + H+ (R13214)
- 5alpha-Pregnan-17alpha-ol-3,20-dione + NADP+ <=> 17alpha-Hydroxyprogesterone + NADPH + H+ (R13215)

## Pathways
- Primary bile acid biosynthesis (rn00120)
- Steroid hormone biosynthesis (rn00140)
- Brassinosteroid biosynthesis (rn00905)
- Steroid degradation (rn00984)
- Metabolic pathways (rn01100)
- Biosynthesis of secondary metabolites (rn01110)
- Microbial metabolism in diverse environments (rn01120)

## Orthologs
- 3-oxo-5-beta-steroid 4-dehydrogenase [EC:1.3.1.3] (K00251)
- steroid 5-alpha-reductase [EC:1.3.1.22] (K09591)
- 3-oxo-5-alpha-steroid 4-dehydrogenase 1 [EC:1.3.1.22] (K12343)
- 3-oxo-5-alpha-steroid 4-dehydrogenase 2 [EC:1.3.1.22] (K12344)
- 3-oxo-5-alpha-steroid 4-dehydrogenase 3 / polyprenol reductase [EC:1.3.1.22 1.3.1.94] (K12345)
- 3-oxo-5alpha-steroid 4-dehydrogenase [EC:1.3.99.5] (K16051)
